Curated chemical-gene interactions, Comparative Toxicogenomics Database
Organism: Homo sapiens

The compound results in decreased activity of protein:
- HMGCR (PMID 7751816)

Compound: cholest-8(14)-en-3-ol-15-one (MeSH C015073)
